Sialic acid of the intact glycocalyx as a checkpoint for inhibition of complement and microglia
Control of Innate Immunity by Sialic Acids in the Nervous Tissue. Huan Liao, et al. Int J Mol Sci. 2020 Aug;21(15):5494. PMC7432451, F3

Sialic acid of the intact glycocalyx as a checkpoint for inhibition of complement and microglia. (A) The alternative complement pathway is triggered by spontaneous hydrolysis of C3 into the active form C3b. The regulatory complement protein complement factor H (CFH) can bind to sialic acid residues of the host cell glycocalyx and form the C3b-CFH-Sia complex under physiological conditions. Thus, CFH can inhibit the formation of the C3 convertase (C3bBb) from the active C3b by competing with complement factor B. Consequently, CFH inhibits the activation of the alternative complement pathway on cells with intact glycocalyx. Likewise, soluble polysialic acid (polySia) has been shown to inhibit the activation of the alternative complement pathway. Furthermore, SIGLEC receptors on microglia recognize sialic acids on the glycocalyx and inhibit the activatory downstream response of microglia. (B) Weak binding of C3b on lesioned cells leads to activation of the alternative pathway without CFH binding. Furthermore, properdin binds to lesioned cells and promotes C3b activation and the formation of the active C3 convertase (C3bBb). Thus, loss or removal of sialic acids (SiaLoss), by neuraminidases, oxidative damage or aging triggers alternative complement activation and facilitates C3b activation and formation of the C3 convertase. Active C3b could bind to CR3 of microglia and activate the microglial cells via the ITAM of TYROBP/DAP12. Furthermore, other ITAM-signaling receptors of microglia, such as TREM2, recognize aminophospholipids, such as phosphatidylserine (PS), that become externalized and accessible after enzymatic removal or loss of the negatively charged sialic acids. The activatory receptors cannot be silenced by the SIGLEC receptors that fail to sense sialic acids on the altered glycocalyx of the lesioned cell. Bb, a subunit of complement factor B; C1q, complement component 1q; C3, complement component 3; C3b, complement component 3b; CFH, complement factor H; CR3, complement receptor 3 as heterodimer of CD11b/ITGAM and CD18/ITGB2; ITAM, immunoreceptor tyrosine-based activation motif; ITIM, immunoreceptor tyrosine-based inhibition motif; polySia, polysialic acid; PS, phosphatidylserine; Sia, sialic acid; SiaLoss, desialylation; SIGLEC, sialic acid-binding immunoglobulin type lectin; TREM2, triggering receptor expressed on myeloid cells 2.

Candidate Homo sapiens genes, from OCR of the figure and alias matching: C3, CFH, PLEKHG2, TREM2
